MNXR131912: 4-hydroxyphenylacetaldehyde oxime monooxygenase

Reaction: NADH (MNXM10) + 4-hydroxyphenylacetaldehyde oxime (MNXM1370907) + H(+) (MNXM1) + O2 (MNXM735438) = NAD(+) (MNXM8) + 4-hydroxymandelonitrile (MNXM97038) + 2 H2O (WATER)
Mass and charge balanced.
Compounds:
- NADH (MNXM10; chebi:57945), C21H27N7O14P2, charge -2, SMILES NC(=O)C1=CN([C@@H]2O[C@H](COP(=O)([O-])OP(=O)([O-])OC[C@H]3O[C@@H](N4C=NC5=C4N=CN=C5N)[C@H](O)[C@@H]3O)[C@@H](O)[C@H]2O)C=CC1
- 4-hydroxyphenylacetaldehyde oxime (MNXM1370907; chebi:15665), C8H9NO2, charge 0, SMILES ON=CCC1=CC=C(O)C=C1
- H(+) (MNXM1; mnx:PROTON), H, charge 1, SMILES [H+]
- O2 (MNXM735438; chebi:15379), O2, charge 0, SMILES O=O
- NAD(+) (MNXM8; chebi:57540), C21H26N7O14P2, charge -1, SMILES NC(=O)C1=CC=C[N+]([C@@H]2O[C@H](COP(=O)([O-])OP(=O)([O-])OC[C@H]3O[C@@H](N4C=NC5=C4N=CN=C5N)[C@H](O)[C@@H]3O)[C@@H](O)[C@H]2O)=C1
- 4-hydroxymandelonitrile (MNXM97038; chebi:18115), C8H7NO2, charge 0, SMILES N#CC(O)C1=CC=C(O)C=C1
- H2O (WATER; mnx:WATER), H2O, charge 0, SMILES [H]O[H]
EC numbers: 1.14.14.37 (4-hydroxyphenylacetaldehyde oxime monooxygenase)

The same reaction in each source database:
- SABIO-RK 13283: NADH + H+ + O2 + 4-Hydroxyphenylacetaldoxime = NAD+ + 2 H2O + 4-Hydroxymandelonitrile
